MNXR94712: Delta1-piperideine-2-carboxylate reductase, perixosomal

Reaction: NADH (MNXM10) + H(+) (MNXM1) + Delta(1)-piperideine-2-carboxylate (MNXM911) = L-pipecolate (MNXM684) + NAD(+) (MNXM8)
Mass and charge balanced.
Compounds:
- NADH (MNXM10; chebi:57945), C21H27N7O14P2, charge -2, SMILES NC(=O)C1=CN([C@@H]2O[C@H](COP(=O)([O-])OP(=O)([O-])OC[C@H]3O[C@@H](N4C=NC5=C4N=CN=C5N)[C@H](O)[C@@H]3O)[C@@H](O)[C@H]2O)C=CC1
- H(+) (MNXM1; mnx:PROTON), H, charge 1, SMILES [H+]
- Delta(1)-piperideine-2-carboxylate (MNXM911; chebi:77631), C6H9NO2, charge 0, SMILES O=C([O-])C1=[NH+]CCCC1
- L-pipecolate (MNXM684; chebi:61185), C6H11NO2, charge 0, SMILES O=C([O-])[C@@H]1CCCC[NH2+]1
- NAD(+) (MNXM8; chebi:57540), C21H26N7O14P2, charge -1, SMILES NC(=O)C1=CC=C[N+]([C@@H]2O[C@H](COP(=O)([O-])OP(=O)([O-])OC[C@H]3O[C@@H](N4C=NC5=C4N=CN=C5N)[C@H](O)[C@@H]3O)[C@@H](O)[C@H]2O)=C1
EC numbers: 1.5.1; 1.5.1.1 (1-piperideine-2-carboxylate/1-pyrroline-2-carboxylate reductase [NAD(P)H]); 1.5.1.21 (1-piperideine-2-carboxylate/1-pyrroline-2-carboxylate reductase (NADPH)); 1.5.1.49 (1-pyrroline-2-carboxylate reductase [NAD(P)H])

The same reaction in each source database:
- BiGG 1PPDCRp (Delta1-piperideine-2-carboxylate reductase, perixosomal): Nicotinamide adenine dinucleotide + L-pipecolic acid; piperidine-2-carboxylic acid = H+ + Nicotinamide adenine dinucleotide - reduced + Delta1-Piperideine-2-carboxylate
- BiGG 1PPDCRp_1 (Delta1-piperideine-2-carboxylate reductase,perixosomal): Nicotinamide adenine dinucleotide + L-pipecolic acid; piperidine-2-carboxylic acid = H+ + Nicotinamide adenine dinucleotide - reduced + Delta1-Piperideine-2-carboxylate
- KEGG R02201 (L-pipecolate:NAD+ 2-oxidoreductase): L-Pipecolate + NAD+ <=> Delta1-Piperideine-2-carboxylate + NADH + H+
- MetaCyc RXN-14210: L-pipecolate + NAD+ = 1-piperideine-2-carboxylate + NADH + 2 H+
- Rhea 30807: L-pipecolate + NAD(+) = Delta(1)-piperideine-2-carboxylate + NADH + H(+)
- SABIO-RK 2174: NAD+ + L-Pipecolate = NADH + H+ + delta1-Piperideine-2-carboxylate
- ModelSEED rxn01578 (L-Pipecolate:NAD+ 2-oxidoreductase; R02201): NAD + L-Pipecolate = NADH + H+ + delta1-Piperideine-2-carboxylate
- VMH 1PPDCRp: h + 1-piperideine-2-carboxylate + Nicotinamide adenine dinucleotide - reduced => L-pipecolic acid + Nicotinamide adenine dinucleotide
- VMH 1PPDCRx: Nicotinamide adenine dinucleotide + L-pipecolic acid => h + Nicotinamide adenine dinucleotide - reduced + 1-piperideine-2-carboxylate
